Model showing genes and pathways possibly involved in synthesis and catabolism of P5C in plant cell and their regulation in response to pathogen infection
Role of proline and pyrroline-5-carboxylate metabolism in plant defense against invading pathogens. Aarzoo Qamar, et al. Front Plant Sci. 2015;6:503. PMC4491715, F1

Model showing genes and pathways possibly involved in synthesis and catabolism of P5C in plant cell and their regulation in response to pathogen infection. Pyrroline 5-carboxylate (P5C) is the intermediate product of both biosynthesis and catabolism of proline. It is synthesized in mitochondria during catabolism of proline by enzyme proline dehydrogenase (ProDH1/2). We speculate that like their counterparts from bacteria and yeast, this enzyme reduces FAD+ to FADH and increases electron flow in mitochondrial electron transport chain (mETC). Arginine is converted into ornithine by arginase (ARG) enzyme. Another enzyme delta-ornithine amino transferase (δOAT) convert ornithine to P5C in mitochondria. P5C is catabolized by pyrroline 5-carboxylate dehydrogenase (P5CDH) in mitochondria into glutamate. In addition, P5C is synthesized in cytosol and chloroplast, from glutamate by pyrroline 5-carboxylate synthase 1 and 2 (P5CS1, P5CS2) and converted to proline by pyrroline 5-carboxylate reductase (P5CR). P5C and glutamate semi aldehyde (GSA) are non-enzymatically inter-convertible forms. Virulent pathogen infection in plants increases transcript accumulation of ProDH1. Avirulent pathogen infection increases transcript accumulation of P5CS2 and ProDH1. Non-host pathogen infection increases transcript accumulation of δOAT as well as ProDH1 and P5CS2. Three transporters located on plasma membrane are ProT1, ProT2 and ProT3. Arginine is imported into mitochondria directly and/or in exchange of ornithine by basic amino acid career (BAC1) and BAC2. P5CDH gene is down regulated post transcriptionally by natural siRNAs from similar to RCD one-5 (SRO5) genes. No direct evidence available for this pathway shown in green color during plant–pathogen interaction and this information is speculated based on evidence available under salt stress. Compounds shown in rectangle are important component of metabolism of P5C and line arrows indicates the direction of synthesis. Curved arrows show the transport of compounds. Transporters shown in circle are present on membrane. Block thick arrows show upregulation of genes, in which white arrow indicates virulent pathogen, dark arrows represent avirulent pathogen and striped arrows indicate non-host pathogen. ROS, reactive oxygen species. This model is predominantly based on information from Arabidopsis thaliana literature (; ; ; ; ; ).

Automatic matches of the figure's words to Homo sapiens gene names (unchecked): PRODH, PRODH2, ALDH4A1, PYCR1
